Pathway figure: An overview of the signalling pathways mediated by TNFA in metastasis
Paper: TNF-α/NF-κB/Snail pathway in cancer cell migration and invasion. Y Wu, et al. Br J Cancer. 2010 Feb 16;102(4):639-644. PMC2837572, F2
Text mining of the figure suggests these Homo sapiens genes: TNF, CSN2, CTNNB1

Caption: An overview of the signalling pathways mediated by TNF-α in metastasis. The TNF-α induces protein stabilisation of Snail and β-catenin by inhibiting GSK-3β-mediated phosphorylation through NF-κB and Akt signalling pathways. It also induces CSN2 expression through a NF-κB-dependent pathway. Together, these signalling events contribute to EMT induction and invasion in tumour cells.
